fulvestrant
Type: chemical
Organism: Homo sapiens
Identifier: CHEBI:31638

Targets:
1. fulvestrant (chemical) down-regulates the activity of ESR1 by chemical inhibition. PMID 12113237
2. fulvestrant (chemical) down-regulates the activity of ESR2 by chemical inhibition. PMID 12113237